Reduced availability of GnRH leading to uterine adenocarcinoma via increased estrogen availability at target organ level
Adverse outcome pathway 512, AOP-Wiki. Short name: Reduced GnRH and increased estrogen availability

Events in order:
1. Key event: Decreased, LH Surge [cellular level]